Proteins that act on one lipid class (a kind of Ganglioside), from SwissLipids.
SMILES: O1[C@H]([C@H]([C@H]([C@@H]([C@@H]1O[C@H]2[C@@H](O[C@@H]([C@@H]([C@@H]2O)O)CO)O[C@@H]3[C@H]([C@@H](O[C@@H]([C@@H]3O)CO)O[C@@H]4[C@@H]([C@H]([C@@H](O[C@@H]4CO)O[C@@H]5[C@H](O[C@@H](OC[C@@H]([C@@H](*)O)NC(*)=O)[C@@H]([C@H]5O)O)CO)O)O)NC(C)=O)O)O)O)C

Proteins acting on it or on its members in Mus musculus (Mouse): Fut1 (Galactoside alpha-(1,2)-fucosyltransferase 1), Fut2 (Galactoside alpha-(1,2)-fucosyltransferase 2)

Name of this entry: alpha-L-fucosyl-(1->2)-beta-D-galactosyl-(1->3)-N-acetyl-beta-D-galactosaminyl-(1->4)-beta-D-galactosyl-(1->4)-beta-D-glucosyl-(11')-ceramide.